Regulon: LiuR regulon
Organism: Shewanella pealeana ATCC 700345
Source: RegPrecise 3
Regulator type: Transcription factor
Regulation mode: repressor
Size: 27 genes in 8 operons
Method: comparative genomics reconstruction; positions are relative to the first gene's start codon
Biological process: Branched-chain amino acid degradation
Regulator family: MerR
Regulator locus tag: Spea_2796
Regulog: LiuR - Shewanellaceae

Regulated operons:
Operon bkdA1-bkdA2-bkdB
  Site: GTTTACGTTAACGTAATG at -91 (score 6.2)
  bkdA1 (Spea_2246): 3-methyl-2-oxobutanoate dehydrogenase complex, E1 component, alpha subunit
  bkdA2 (Spea_2245): 3-methyl-2-oxobutanoate dehydrogenase complex, E1 component, beta subuni
  bkdB (Spea_2244): 3-methyl-2-oxobutanoate dehydrogenase complex, E2 component
Operon gltB-gltD
  Site: GTTTACGTTAAGGTAAGC at -184 (score 5.8)
  gltB (Spea_1013): glutamate synthase, large subunit
  gltD (Spea_1012): glutamate synthase, small subunit
Operon ldh
  Site: CTTTACGTTAACGTAAAG at -174 (score 6.5)
  ldh (Spea_2543): leucine dehydrogenase
Operon aceB
  Site: TGTTACGTTTCCGTAAAC at -573 (score 5)
  aceB (Spea_1290): malate synthase A
Operon thrA-thrB-thrC
  Site: GTTTACGTAAGCGTAAGC at -366 (score 5.6)
  thrA (Spea_1066): aspartate kinase
  thrB (Spea_1067): homoserine kinase
  thrC (Spea_1068): threonine synthase
Operon liuR-liuA-liuB-liuC-liuD-liuE-liuF-liuG
  Site: CTTTACCTTTACGTAAAC at -63 (score 6)
  liuR (Spea_2796): branched chain amino acid metabolism regulator, MerR family
  liuA (Spea_2797): isovaleryl-CoA dehydrogenase
  liuB (Spea_2798): 3-methylcrotonyl CoA carboxylase, beta subunit
  liuC (Spea_2799): methylglutaconyl-CoA hydratase
  liuD (Spea_2800): methylcrotonyl-CoA carboxylase, biotin-containing subunit
  liuE (Spea_2802): hydroxymethylglutaryl-CoA lyase
  liuF (Spea_2803): acetyl-CoA:acetoacetate-CoA transferase, beta subunit
  liuG (Spea_2804): acetyl-CoA:acetoacetate-CoA transferase, alpha subunit
Operon ivdA-ivdB-ivdC-ivdD-ivdE-ivdF-ivdG
  Site: CTTTACGTTCGCGTAAAC at -168 (score 5.9)
  ivdA (Spea_2783): 3-ketoacyl-CoA thiolase
  ivdB (Spea_2782): methylmalonate-semialdehyde dehydrogenase
  ivdC (Spea_2781): branched-chain acyl-CoA dehydrogenase
  ivdD (Spea_2780): enoyl-CoA hydratase
  ivdE (Spea_2779): 3-hydroxyisobutyryl-CoA hydrolase
  ivdF (Spea_2778): 3-hydroxyisobutyrate dehydrogenase
  ivdG (Spea_2777): 3-hydroxyacyl-CoA dehydrogenase
Operon etfB-etfA
  Site: GTTGACGTTAACGTTAAC at -121 (score 5.7)
  etfB (Spea_2855): electron transfer flavoprotein, beta subunit
  etfA (Spea_2854): electron transfer flavoprotein, alpha subunit
